Regulon: T-box(Leu) regulon
Species: Clostridium phytofermentans ISDg
Database: RegPrecise 3
Biological process: Amino acid metabolism
Effector: Leu-tRNA
Regulator family: RF00230
Regulog: T-box(Leu) - Clostridiaceae
Regulator type: RNA regulatory element
Size: 2 genes in 2 operons
Method: comparative genomics reconstruction; positions are relative to the first gene's start codon

Regulated operons:
- leuS. Element: AAAAAGTTATGATTA... at -266 (score 127.6). Genes: leuS: Leucyl-tRNA synthetase (EC 6.1.1.4).
- leuA2. Element: GAAAAATACTTGGAA... at -421 (score 109.9). Genes: leuA2 (Cphy_3171): 2-isopropylmalate synthase (EC 2.3.3.13).
